Pathway figure: Synthetic pathway for obtaining azide derivative 8
Paper: Synthesis of Selenium-Quinone Hybrid Compounds with Potential Antitumor Activity via Rh-Catalyzed C-H Bond Activation and Click Reactions. Guilherme A. M. Jardim, et al. Molecules. 2018 Jan;23(1):83. PMC6017932, Scheme 3
Text mining of the figure suggests these Homo sapiens genes: NBN
